BAK1: innate immunity interactions
Curated in InnateDB. Organism: Homo sapiens.

BAX and BAK1 physically associate with BCL2L1 (physical association; BAX DNA). anti tag coimmunoprecipitation, epithelial cell, melanoma cell line, PMID 22705850
BCL2L1 and BAK1 physically associate with VDAC2 (physical association). anti tag coimmunoprecipitation, epithelial cell, melanoma cell line, PMID 22705850